Curated lipid reactions of one [Clostridium] scindens enzyme (SwissLipids):

- 1 deoxycholoyl-CoA + 1 cholate => 1 choloyl-CoA + 1 deoxycholate [RHEA:49437]
- 1 cholate + 1 allodeoxycholoyl-CoA => 1 choloyl-CoA + 1 allodeoxycholate [RHEA:53757]
- 1 allodeoxycholoyl-CoA + 1 allocholate => 1 allodeoxycholate + 1 allocholoyl-CoA [RHEA:53769]
- 1 deoxycholoyl-CoA + 1 allocholate => 1 deoxycholate + 1 allocholoyl-CoA [RHEA:53761]
- 1 3alpha,7beta-dihydroxy-5beta-cholan-24-oate + 1 deoxycholoyl-CoA => 1 ursodeoxycholoyl-CoA + 1 deoxycholate [RHEA:53797]
- 1 3alpha,7beta-dihydroxy-5beta-cholan-24-oate + 1 allodeoxycholoyl-CoA => 1 allodeoxycholate + 1 ursodeoxycholoyl-CoA [RHEA:53805]

The entry described above is baiK  (Bile acid CoA-transferase BaiK, B4YST4), [Clostridium] scindens.